# probable major facilitator superfamily (MFS) transporter probable MFS transporter (PA3749); also called yhjE

Organism: Pseudomonas aeruginosa PAO1
Location: Cytoplasmic Membrane
General function: transport, transmembrane transport
Specific function: transporter activity, transmembrane transporter activity

## Gene Ontology
Component: membrane; integral component of membrane
Function: transporter activity; transmembrane transporter activity
Process: transport; transmembrane transport